ETF1 (eukaryotic translation termination factor 1)
Signalling relations curated in SPIKE. Organism: Homo sapiens.

- Member of: NMD surveillance complex (complex)
- Interacts with: GSPT1 (IP) [PMID 16713569, 18256688]; TRAF6 (Y2H) [PMID 17145710, 17353931]; IKBKE (Y2H) [PMID 17145710, 17353931]; KEAP1 (IP) [PMID 16189514]; GSPT2 (IP) [PMID 16189514]; CSNK1A1 [PMID 12062430]